Automatic matches of the figure's words to Homo sapiens gene names (unchecked): IL6, CSF2, CCL2

Caption: Targeting cytokine storm via the JAK-STAT pathway. During a cytokine storm, there are increased levels of IL-6 which can form a complex with mIL-6R to act on gp130. Gp130 regulates levels of IL-6, MCP-1, and GM-CSF via the JAK-STAT pathway. This could facilitate the cytokine storm. Inhibition of the JAK-STAT pathway, potentially using IL-6 inhibitors or direct inhibition of signaling, can be a therapeutic strategy (depending on the timing—indicated preferably at later stages of illness, not in early phase, or at clinical signs of cytokine storm). SARS-CoV-2, severe acute respiratory syndrome coronavirus 2; COVID-19, coronavirus disease 2019; IL, interleukin; mIL-6R, membrane bound interleukin-6 receptor; gp 130, glycoprotein 130; MCP-1, monocytes chemoattractant protein-1; GM-CSF, granulocyte-macrophage colony-stimulating factor; JAK-STAT, janus kinase/signal transducer and activator of transcription.
Paper: Cytokine Storm in COVID-19—Immunopathological Mechanisms, Clinical Considerations, and Therapeutic Approaches: The REPROGRAM Consortium Position Paper. Sonu Bhaskar, et al. Front Immunol. 2020;11:1648. PMC7365905, F4
Pathway figure: Targeting cytokine storm via the JAK-STAT pathway
